Organism: Candida albicans (strain SC5314 / ATCC MYA-2876) (Yeast)

Member: Ubiquinone biosynthesis protein COQ4, mitochondrial, gene COQ4 (CAALFM_C103160CA), UniProt Q5AI44, EC 4.1.1.130
  a 4-hydroxy-3-methoxy-5-(all-trans-polyprenyl)benzoate + H(+) = a 2-methoxy-6-(all-trans-polyprenyl)phenol + CO2 [RHEA:81179]
  Cofactors: Zn(2+)
  Location: Mitochondrion inner membrane; Peripheral membrane protein; Matrix side
  Function: Lyase that catalyzes the C1-decarboxylation of 4-hydroxy-3-methoxy-5-(all-trans-polyprenyl)benzoic acid into 2-methoxy-6-(all-trans-polyprenyl)phenol during ubiquinone biosynthesis.
  Evidence for the pathway: by sequence model

Pathway: ubiquinone biosynthesis (cofactor biosynthesis) in Candida albicans (strain SC5314 / ATCC MYA-2876) (Yeast).
